Nicotine (part 3 of 4)
Rattus norvegicus, Comparative Toxicogenomics Database, MeSH D009538

- [Nicotine affects DNA methylation on cytosine within a CG sequence] which results in increased methylation of SYT3 gene, in Spermatozoa (PMID 32994467)
- imidacloprid promotes the reaction [Nicotine results in increased dopamine biosynthetic process], in PC12 Cells (PMID 29246838)
- Nicotine results in increased dopamine biosynthetic process, in PC12 Cells (PMID 29246838)
- Nicotine results in decreased drinking behavior (PMID 31678612, 31857090)
- [Sodium Acetate co-treated with Nicotine] results in decreased drinking behavior (PMID 31857090)
- Nicotine affects eating behavior (PMID 34740714)
- Nicotine results in decreased eating behavior (PMID 31857090)
- Sodium Acetate inhibits the reaction [Nicotine results in decreased eating behavior] (PMID 31857090)
- imidacloprid promotes the reaction [Nicotine results in increased epinephrine biosynthetic process], in PC12 Cells (PMID 29246838)
- imidacloprid promotes the reaction [Nicotine results in increased epinephrine biosynthetic process], in Adrenal Glands, Chromaffin Cells, Cells, Cultured (PMID 29246838)
- Nicotine results in increased epinephrine biosynthetic process, in PC12 Cells (PMID 29246838)
- Nicotine results in increased epinephrine biosynthetic process, in Adrenal Glands, Chromaffin Cells, Cells, Cultured (PMID 29246838)
- Nicotine results in increased ER overload response, in Placenta, Trophoblasts, Cell Line (PMID 26803847)
- Nicotine results in decreased estrogen biosynthetic process, in Serum (PMID 30959089)
- Nicotine results in decreased estrogen biosynthetic process, in Fetus, Serum (PMID 30959089)
- [Nicotine results in decreased estrogen biosynthetic process] which results in decreased abundance of Estradiol, in Serum (PMID 30959089)
- [Nicotine results in decreased estrogen biosynthetic process] which results in decreased abundance of Estradiol, in Fetus, Serum (PMID 30959089)
- CHRNA7 protein affects the reaction [Nicotine results in increased excitatory postsynaptic potential], in Entorhinal Cortex, Neurons (PMID 19692619)
- Dihydro-beta-Erythroidine inhibits the reaction [Nicotine results in increased excitatory postsynaptic potential], in Entorhinal Cortex, Neurons (PMID 19692619)
- [methyllycaconitine binds to and results in decreased activity of CHRNA7 protein] inhibits the reaction [Nicotine results in increased excitatory postsynaptic potential], in Auditory Cortex, Neurons (PMID 9763491)
- Nicotine results in increased excitatory postsynaptic potential, in Auditory Cortex, Neurons (PMID 9763491)
- Nicotine results in increased excitatory postsynaptic potential, in Entorhinal Cortex, Neurons (PMID 19692619)
- Nicotine results in decreased female gonad development, in Ovary (PMID 30959089)
- Nicotine results in increased gamma-aminobutyric acid biosynthetic process, in Hippocampus (PMID 28555334)
- Nicotine results in increased gap junction-mediated intercellular transport, in Cumulus Cells, Cells, Cultured (PMID 28087314)
- Nicotine results in increased gluconeogenesis, in Plasma (PMID 31857090)
- Nicotine affects glucose homeostasis, in Serum (PMID 31972234)
- [Nicotine affects glucose homeostasis] which affects the abundance of Blood Glucose, in Serum (PMID 31972234)
- Nicotine affects glutathione biosynthetic process, in Brain (PMID 23033686)
- Folic Acid inhibits the reaction [Nicotine results in increased glutathione metabolic process], in Islets of Langerhans, Mitochondria (PMID 29972271)
- Folic Acid inhibits the reaction [[Nicotine results in increased glutathione metabolic process] which results in decreased abundance of Glutathione], in Islets of Langerhans, Mitochondria (PMID 29972271)
- Nicotine results in increased glutathione metabolic process, in Islets of Langerhans, Mitochondria (PMID 29972271)
- [Nicotine results in increased glutathione metabolic process] which results in decreased abundance of Glutathione, in Islets of Langerhans, Mitochondria (PMID 29972271)
- Nicotine results in decreased glutathione peroxidase activity, in Liver (PMID 25662863)
- Nicotine inhibits the reaction [Sodium Acetate results in decreased glycogen biosynthetic process], in Liver (PMID 31857090)
- Nicotine results in decreased glycogen biosynthetic process, in Liver (PMID 31857090)
- Sodium Acetate inhibits the reaction [Nicotine results in decreased glycogen biosynthetic process], in Liver (PMID 31857090)
- Nicotine results in decreased granulosa cell proliferation, in Ovary (PMID 30959089)
- Nicotine results in decreased histone H3-K14 acetylation, in Fetus, Adrenal Glands (PMID 24709674)
- Nicotine results in decreased histone H3-K14 acetylation, in Fetus, Chondrocytes, Cells, Cultured (PMID 34245815)
- Nicotine results in decreased histone H3-K14 acetylation, in Fetus, Cartilage (PMID 34245815)
- trichostatin A inhibits the reaction [Nicotine results in decreased histone H3-K14 acetylation], in Fetus, Chondrocytes, Cells, Cultured (PMID 34245815)
- Nicotine affects histone H3-K27 acetylation, in Liver (PMID 31972234)
- [Nicotine affects histone H3-K27 acetylation] which affects lysine-acetylated histone binding, in Liver (PMID 31972234)
- Nicotine results in decreased histone H3-K27 acetylation, in Ovary (PMID 30959089)
- Nicotine affects histone H3-K9 acetylation, in Fetus (PMID 31846720)
- Nicotine results in decreased histone H3-K9 acetylation, in Fetus, Adrenal Glands (PMID 24709674)
- Nicotine results in decreased histone H3-K9 acetylation, in Knee, Cartilage, Articular (PMID 29660438)
- Nicotine results in decreased histone H3-K9 acetylation, in Ovary (PMID 30959089)
- Nicotine results in decreased histone H3-K9 acetylation, in Fetus, Chondrocytes, Cells, Cultured (PMID 34245815)
- Nicotine results in decreased histone H3-K9 acetylation, in Fetus, Cartilage (PMID 34245815)
- trichostatin A inhibits the reaction [Nicotine results in decreased histone H3-K9 acetylation], in Fetus, Chondrocytes, Cells, Cultured (PMID 34245815)
- Dihydro-beta-Erythroidine inhibits the reaction [Nicotine results in increased inhibitory postsynaptic potential], in Posterior Horn Cells (PMID 15649448)
- epibatidine promotes the reaction [Nicotine results in increased inhibitory postsynaptic potential], in Posterior Horn Cells (PMID 15649448)
- Mecamylamine inhibits the reaction [Nicotine results in increased inhibitory postsynaptic potential], in Posterior Horn Cells (PMID 15649448)
- Nicotine results in increased inhibitory postsynaptic potential, in Posterior Horn Cells (PMID 15649448)
- Tetrodotoxin inhibits the reaction [Nicotine results in increased inhibitory postsynaptic potential], in Posterior Horn Cells (PMID 15649448)
- Nicotine results in increased lactate biosynthetic process, in Plasma (PMID 31857090)
- Sodium Acetate inhibits the reaction [Nicotine results in increased lactate biosynthetic process], in Plasma (PMID 31857090)
- Nicotine results in increased lactate dehydrogenase activity, in Plasma (PMID 31857090)
- Nicotine results in increased lactate dehydrogenase activity, in Liver (PMID 31857090)
- Sodium Acetate inhibits the reaction [Nicotine results in increased lactate dehydrogenase activity], in Plasma (PMID 31857090)
- Sodium Acetate inhibits the reaction [Nicotine results in increased lactate dehydrogenase activity], in Liver (PMID 31857090)
- Nicotine results in increased L-aspartate:2-oxoglutarate aminotransferase activity, in Plasma (PMID 31857090)
- Nicotine results in increased L-aspartate:2-oxoglutarate aminotransferase activity, in Liver (PMID 31857090)
- Sodium Acetate inhibits the reaction [Nicotine results in increased L-aspartate:2-oxoglutarate aminotransferase activity], in Plasma (PMID 31857090)
- Sodium Acetate inhibits the reaction [Nicotine results in increased L-aspartate:2-oxoglutarate aminotransferase activity], in Liver (PMID 31857090)
- beta-thujone inhibits the reaction [Nicotine results in increased learning] (PMID 28395994)
- Nicotine results in increased learning (PMID 28395994)
- Nicotine results in decreased leptin-mediated signaling pathway, in Hypothalamus (PMID 23623838)
- Nicotine promotes the reaction [N-Formylmethionine Leucyl-Phenylalanine results in increased leukocyte chemotaxis], in Neutrophils (PMID 3037731)
- Nicotine results in increased leukocyte degranulation, in Insulin-Secreting Cells (PMID 18852877)
- Nicotine results in increased lipid catabolic process, in Plasma (PMID 31857090)
- Nicotine results in increased lipid catabolic process, in Liver (PMID 31857090)
- [Nicotine results in increased lipid catabolic process] which results in increased abundance of Malondialdehyde, in Plasma (PMID 31857090)
- [Nicotine results in increased lipid catabolic process] which results in increased abundance of Malondialdehyde, in Liver (PMID 31857090)
- Sodium Acetate inhibits the reaction [[Nicotine results in increased lipid catabolic process] which results in increased abundance of Malondialdehyde], in Plasma (PMID 31857090)
- Sodium Acetate inhibits the reaction [[Nicotine results in increased lipid catabolic process] which results in increased abundance of Malondialdehyde], in Liver (PMID 31857090)
- Nicotine results in increased lipid droplet formation, in Liver (PMID 31857090)
- Nicotine results in increased lipid droplet formation, in Adipose Tissue, Brown (PMID 33091441)
- Sodium Acetate inhibits the reaction [Nicotine results in increased lipid droplet formation], in Liver (PMID 31857090)
- Folic Acid inhibits the reaction [Nicotine results in increased lipid oxidation], in Islets of Langerhans, Mitochondria (PMID 29972271)
- Folic Acid inhibits the reaction [[Nicotine results in increased lipid oxidation] which results in increased abundance of Malondialdehyde], in Islets of Langerhans, Mitochondria (PMID 29972271)
- Nicotine results in increased lipid oxidation, in Islets of Langerhans, Mitochondria (PMID 29972271)
- [Nicotine results in increased lipid oxidation] which results in increased abundance of Malondialdehyde, in Islets of Langerhans, Mitochondria (PMID 29972271)
- [Nicotine co-treated with Dronabinol] results in decreased locomotion involved in locomotory behavior (PMID 32353393)
- Nicotine inhibits the reaction [Dronabinol affects locomotory exploration behavior] (PMID 31583843)
- beta-thujone inhibits the reaction [Nicotine results in increased long-term synaptic potentiation], in Hippocampus, Dentate Gyrus (PMID 28395994)
- methyllycaconitine inhibits the reaction [Nicotine results in increased long-term synaptic potentiation], in Hippocampus, Dentate Gyrus (PMID 28395994)
- Nicotine results in increased long-term synaptic potentiation, in Hippocampus, Dentate Gyrus (PMID 28395994)
- Nicotine results in increased male anatomical structure morphogenesis, in Preoptic Area (PMID 35026373)
- Nicotine results in increased male mating behavior (PMID 35026373)
- Nicotine affects MAPK cascade, in Paraventricular Hypothalamic Nucleus (PMID 20426880)
- Nicotine affects MAPK cascade, in Amygdala (PMID 20426880)
- Nicotine affects MAPK cascade, in Nucleus Accumbens (PMID 20426880)
- Nicotine affects MAPK cascade, in Prefrontal Cortex (PMID 20426880)
- Nicotine results in increased MAPK cascade, in Pancreas, Acinar Cells, Cell Line, Tumor (PMID 18204935)
- Nicotine results in decreased mast cell homeostasis, in Embryo, Mammalian, Ovary (PMID 39824327)
- Acetylcysteine inhibits the reaction [Nicotine results in increased membrane lipid catabolic process], in Lung (PMID 18068289)
- Acetylcysteine inhibits the reaction [Nicotine results in increased membrane lipid catabolic process], in Liver (PMID 18068289)
- Acetylcysteine inhibits the reaction [Nicotine results in increased membrane lipid catabolic process], in Blood (PMID 18068289)
- allyl sulfide inhibits the reaction [Nicotine results in increased membrane lipid catabolic process], in Liver (PMID 10509436)
- allyl sulfide inhibits the reaction [Nicotine results in increased membrane lipid catabolic process], in Lung (PMID 10509436)
- allyl sulfide inhibits the reaction [Nicotine results in increased membrane lipid catabolic process], in Heart (PMID 10509436)
- allyl sulfide inhibits the reaction [Nicotine results in increased membrane lipid catabolic process], in Kidney (PMID 10509436)
- ferulic acid inhibits the reaction [Nicotine results in increased membrane lipid catabolic process], in Lung (PMID 18068289)
- ferulic acid inhibits the reaction [Nicotine results in increased membrane lipid catabolic process], in Liver (PMID 18068289)
- ferulic acid inhibits the reaction [Nicotine results in increased membrane lipid catabolic process], in Blood (PMID 18068289)
- Hesperidin inhibits the reaction [Nicotine results in increased membrane lipid catabolic process], in Plasma (PMID 17868207)
- Hesperidin inhibits the reaction [Nicotine results in increased membrane lipid catabolic process], in Lung (PMID 17868207)
- Hesperidin inhibits the reaction [Nicotine results in increased membrane lipid catabolic process], in Liver (PMID 17868207)
- Hesperidin inhibits the reaction [Nicotine results in increased membrane lipid catabolic process], in Kidney (PMID 17868207)
- [Nicotine co-treated with Ethanol] results in increased membrane lipid catabolic process, in Liver (PMID 11747978)
- Nicotine inhibits the reaction [3-nitropropionic acid results in increased membrane lipid catabolic process], in Corpus Striatum, Synaptosomes (PMID 15541418)
- Nicotine inhibits the reaction [3-nitropropionic acid results in increased membrane lipid catabolic process], in Cerebral Cortex, Synaptosomes (PMID 15541418)
- Nicotine results in increased membrane lipid catabolic process, in Liver (PMID 10509436, 10906423, 11747978)
- Nicotine results in increased membrane lipid catabolic process, in Lung (PMID 10509436, 10906423, 17868207)
- Nicotine results in increased membrane lipid catabolic process, in Heart (PMID 10509436, 10906423)
- Nicotine results in increased membrane lipid catabolic process, in Kidney (PMID 10509436, 17868207)
- Nicotine results in increased membrane lipid catabolic process, in PC12 Cells (PMID 15707677)
- Nicotine results in increased membrane lipid catabolic process, in Plasma (PMID 17868207)
- Nicotine results in increased membrane lipid catabolic process, in Blood (PMID 18068289)
- Nicotine results in increased membrane lipid catabolic process, in Esophagus, Mucous Membrane (PMID 7720481)
- Nicotine results in increased membrane lipid catabolic process, in Pancreas (PMID 7797095)
- Nicotine results in increased membrane lipid catabolic process, in Pancreas, Acinar Cells, Cell Line, Tumor (PMID 18204935)
- onion oil inhibits the reaction [Nicotine results in increased membrane lipid catabolic process], in Liver (PMID 10509436, 10906423)
- onion oil inhibits the reaction [Nicotine results in increased membrane lipid catabolic process], in Lung (PMID 10509436, 10906423)
- onion oil inhibits the reaction [Nicotine results in increased membrane lipid catabolic process], in Heart (PMID 10509436, 10906423)
- onion oil inhibits the reaction [Nicotine results in increased membrane lipid catabolic process], in Kidney (PMID 10509436)
- Vitamin E inhibits the reaction [Nicotine results in increased membrane lipid catabolic process], in Liver (PMID 10906423)
- Vitamin E inhibits the reaction [Nicotine results in increased membrane lipid catabolic process], in Lung (PMID 10906423)
- Vitamin E inhibits the reaction [Nicotine results in increased membrane lipid catabolic process], in Heart (PMID 10906423)
- beta-thujone inhibits the reaction [Nicotine results in increased memory] (PMID 28395994)
- Nicotine results in increased memory (PMID 28395994)
- Nicotine affects mitochondrion organization, in Adipose Tissue, Brown, Mitochondria (PMID 33091441)
- Nicotine results in decreased mitochondrion organization, in Testis, Leydig Cells, Mitochondria (PMID 31846720)
- Dextroamphetamine inhibits the reaction [Nicotine affects monoatomic ion transmembrane transport], in Superior Cervical Ganglion, Neurons (PMID 27260673)
- Ketamine inhibits the reaction [Nicotine affects monoatomic ion transmembrane transport], in Superior Cervical Ganglion, Neurons (PMID 27260673)
- Methamphetamine inhibits the reaction [Nicotine affects monoatomic ion transmembrane transport], in Superior Cervical Ganglion, Neurons (PMID 27260673)
- Nicotine affects monoatomic ion transmembrane transport, in Superior Cervical Ganglion, Neurons (PMID 27260673)
- Nicotine affects monoatomic ion transport, in Intestinal Mucosa (PMID 12575837)
- Nicotine affects monoatomic ion transport, in Trachea, Epithelial Cells (PMID 12575837)
- Nicotine affects monoatomic ion transport, in Trachea, Respiratory Mucosa (PMID 12575837)
- Nicotine affects monoatomic ion transport, in Respiratory System, Epithelial Cells (PMID 12575837)
- Folic Acid inhibits the reaction [Nicotine results in increased negative regulation of aconitate hydratase activity], in Islets of Langerhans, Mitochondria (PMID 29972271)
- Nicotine results in increased negative regulation of aconitate hydratase activity, in Islets of Langerhans, Mitochondria (PMID 29972271)
- Folic Acid inhibits the reaction [Nicotine results in increased negative regulation of ATPase-coupled calcium transmembrane transporter activity], in Islets of Langerhans, Mitochondria (PMID 29972271)
- Nicotine results in increased negative regulation of ATPase-coupled calcium transmembrane transporter activity, in Islets of Langerhans, Mitochondria (PMID 29972271)
- 2-(4-morpholinyl)-8-phenyl-4H-1-benzopyran-4-one inhibits the reaction [Nicotine inhibits the reaction [1-Methyl-4-phenylpyridinium results in increased negative regulation of cell population proliferation]], in PC12 Cells (PMID 28082123)
- methyllycaconitine inhibits the reaction [Nicotine inhibits the reaction [1-Methyl-4-phenylpyridinium results in increased negative regulation of cell population proliferation]], in PC12 Cells (PMID 28082123)
- Nicotine inhibits the reaction [1-Methyl-4-phenylpyridinium results in increased negative regulation of cell population proliferation], in PC12 Cells (PMID 28082123)
- [Nicotine results in increased abundance of Cotinine] which results in increased negative regulation of cell size, in Gonads, Adipose Tissue, White, Adipocytes (PMID 29617909)
- 1H-(1,2,4)oxadiazolo(4,3-a)quinoxalin-1-one inhibits the reaction [Hemin inhibits the reaction [[Nicotine co-treated with Estradiol] promotes the reaction [Phenylephrine results in increased negative regulation of heart rate involved in baroreceptor response to increased systemic arterial blood pressure]]], in Cardiovascular System (PMID 26597895)
- 2-(2-amino-3-methoxyphenyl)-4H-1-benzopyran-4-one inhibits the reaction [Hemin inhibits the reaction [[Nicotine co-treated with Estradiol] promotes the reaction [Phenylephrine results in increased negative regulation of heart rate involved in baroreceptor response to increased systemic arterial blood pressure]]], in Cardiovascular System (PMID 26597895)
- Fulvestrant inhibits the reaction [Hemin inhibits the reaction [[Nicotine co-treated with Estradiol] promotes the reaction [Phenylephrine results in increased negative regulation of heart rate involved in baroreceptor response to increased systemic arterial blood pressure]]], in Cardiovascular System (PMID 26597895)
- Hemin inhibits the reaction [[Nicotine co-treated with Estradiol] promotes the reaction [Phenylephrine results in increased negative regulation of heart rate involved in baroreceptor response to increased systemic arterial blood pressure]], in Cardiovascular System (PMID 26597895)
- [Nicotine co-treated with Estradiol] promotes the reaction [Phenylephrine results in increased negative regulation of heart rate involved in baroreceptor response to increased systemic arterial blood pressure], in Cardiovascular System (PMID 26597895)
- Nicotine inhibits the reaction [Estradiol inhibits the reaction [Phenylephrine results in increased negative regulation of heart rate involved in baroreceptor response to increased systemic arterial blood pressure]], in Cardiovascular System (PMID 26597895)
- Wortmannin inhibits the reaction [Hemin inhibits the reaction [[Nicotine co-treated with Estradiol] promotes the reaction [Phenylephrine results in increased negative regulation of heart rate involved in baroreceptor response to increased systemic arterial blood pressure]]], in Cardiovascular System (PMID 26597895)
- Nicotine results in increased negative regulation of histone H3-K9 acetylation, in Placenta (PMID 29486207)
- Nicotine results in increased negative regulation of mitotic cell cycle, in Leydig Cells, Cells, Cultured (PMID 28986172)
- [Nicotine co-treated with Butylhydroxybutylnitrosamine] results in increased negative regulation of organ growth, in Liver (PMID 29501575)
- Folic Acid inhibits the reaction [Nicotine results in increased negative regulation of pyruvate dehydrogenase activity], in Islets of Langerhans, Mitochondria (PMID 29972271)
- Nicotine results in increased negative regulation of pyruvate dehydrogenase activity, in Islets of Langerhans, Mitochondria (PMID 29972271)
- Nicotine results in increased negative regulation of response to endoplasmic reticulum stress, in PC12 Cells (PMID 28082123)
- Folic Acid inhibits the reaction [Nicotine results in increased negative regulation of superoxide dismutase activity], in Islets of Langerhans, Mitochondria (PMID 29972271)
- Nicotine results in increased negative regulation of superoxide dismutase activity, in Islets of Langerhans, Mitochondria (PMID 29972271)
- Nicotine promotes the reaction [Dronabinol results in increased neuronal signal transduction], in Neostriatum (PMID 32353393)
- Nicotine promotes the reaction [Dronabinol results in increased neuronal signal transduction], in Nucleus Accumbens (PMID 32353393)
- Nicotine promotes the reaction [Dronabinol results in increased neuronal signal transduction], in Septum Pellucidum (PMID 32353393)
- Nicotine promotes the reaction [Dronabinol results in increased neuronal signal transduction], in Septal Nuclei (PMID 32353393)
- Nicotine promotes the reaction [Dronabinol results in increased neuronal signal transduction], in Central Amygdaloid Nucleus (PMID 32353393)
- Nicotine promotes the reaction [Dronabinol results in increased neuronal signal transduction], in Basolateral Nuclear Complex (PMID 32353393)
- Nicotine promotes the reaction [Dronabinol results in increased neuronal signal transduction], in Paraventricular Hypothalamic Nucleus (PMID 32353393)
- Nicotine promotes the reaction [Dronabinol results in increased neuronal signal transduction], in Midline Thalamic Nuclei (PMID 32353393)
- Nicotine affects neuron differentiation, in Hippocampus (PMID 23892646)
- [[Selenium deficiency co-treated with T-2 Toxin] affects nicotine metabolic process] which results in decreased abundance of Nicotine, in Heart (PMID 38796086)
- [Tobacco Smoke Pollution results in increased nicotine metabolic process] which results in increased abundance of Nicotine metabolite, in Urine (PMID 27793746)
- Nicotine results in decreased nitric oxide biosynthetic process, in Plasma (PMID 31857090)
- Sodium Acetate inhibits the reaction [Nicotine results in decreased nitric oxide biosynthetic process], in Plasma (PMID 31857090)
- Chlorpyrifos promotes the reaction [Nicotine results in increased norepinephrine biosynthetic process], in Cerebral Cortex (PMID 26419632)
- Nicotine inhibits the reaction [Chlorpyrifos results in decreased norepinephrine biosynthetic process], in Cerebellum (PMID 26419632)
- Nicotine results in increased norepinephrine biosynthetic process, in Cerebral Cortex (PMID 26419632)
